TLR9 activation by EGFR and SYK (Human)
Organism: Homo sapiens
Type: Gene Ontology causal activity model

Activities:
1. pattern recognition receptor activity, enabled by MSR1 [direct assay: PMID 29057947]
   input: LYN [PMID 40980882]
   occurs in: plasma membrane [PMID 29057947]
   part of: positive regulation of toll-like receptor 9 signaling pathway [PMID 40980882]
   directly positively regulates (+) step 2 (LYN protein tyrosine kinase activity) [direct assay: PMID 29057947]
2. protein tyrosine kinase activity, enabled by LYN [direct assay: PMID 11823534]
   input: SYK [PMID 40980882]
   occurs in: cytoplasmic side of plasma membrane [PMID 11823534]
   part of: positive regulation of toll-like receptor 9 signaling pathway [PMID 40980882]
   directly positively regulates (+) step 3 (SYK protein tyrosine kinase activity) [direct assay: PMID 11823534]
3. protein tyrosine kinase activity, enabled by SYK [direct assay: PMID 40980882]
   input: TLR9 [PMID 40980882]
   occurs in: cytoplasm [GO_REF:0000024]
   part of: positive regulation of toll-like receptor 9 signaling pathway [PMID 40980882]
   directly positively regulates (+) step 5 (TLR9 pattern recognition receptor activity) [direct assay: PMID 40980882]
4. protein tyrosine kinase activity, enabled by EGFR [direct assay: PMID 17115032]
   input: TLR9 [PMID 40980882]
   occurs in: early endosome membrane [PMID 40980882]
   part of: positive regulation of toll-like receptor 9 signaling pathway [PMID 40980882]
   directly positively regulates (+) step 5 (TLR9 pattern recognition receptor activity) [direct assay: PMID 17115032]
5. pattern recognition receptor activity, enabled by TLR9 [direct assay: PMID 14716310]
   occurs in: early endosome membrane [PMID 14716310]
   part of: toll-like receptor 9 signaling pathway [PMID 23857366]

Gene products: EGFR, LYN, MSR1, SYK, TLR9